PDGFC
Organism: Homo sapiens
Protein name: Platelet-derived growth factor C

Receptors in cell-cell communication lists:
1. PDGFRA (Platelet-derived growth factor receptor alpha): listed by Baccin 2019 (via LIANA), CellCall (via LIANA), CellChatDB (via LIANA), CellChatDB v2, CellPhoneDB (via LIANA), CellPhoneDB v5, CellTalkDB, Cellinker (via LIANA), ConnectomeDB2025, EMBRACE (via LIANA), HPMR (via LIANA), ICELLNET (via LIANA), ICELLNET v2, LIANA consensus, LRdb, NicheNet v1, NicheNet v2, OmniPath ligrecextra, Qiao 2014, Ramilowski 2015, connectomeDB2020, iTALK; PDGF signalling; secreted signaling; Signaling by Platelet-derived growth factor; ligand-receptor; Cytokine: RTK; secreted ligand; literature supported; stimulation; growth factor; PMID 15207812, 15207811, 9739761, 10806482, 11297552, 11342471, 28267575, 21071413, 20534510, 18988627, 23331499
2. PDGFRB (Platelet-derived growth factor receptor beta): listed by Baccin 2019 (via LIANA), CellCall (via LIANA), CellTalkDB, ConnectomeDB2025, EMBRACE (via LIANA), LIANA consensus, LRdb, NicheNet v1, NicheNet v2, OmniPath ligrecextra, Ramilowski 2015, connectomeDB2020, iTALK; secreted ligand; putative; predicted; stimulation; growth factor; PMID 32196115, 19795151, 11297552, 23331499
3. FLT4 (Vascular endothelial growth factor receptor 3): listed by CellCall (via LIANA), CellPhoneDB (via LIANA), CellTalkDB, EMBRACE (via LIANA), Guide to Pharmacology (via LIANA), LIANA consensus, LRdb, NicheNet v1, NicheNet v2, OmniPath ligrecextra, Ramilowski 2015, iTALK; literature supported; stimulation; growth factor; PMID 26198319, 32196115, 32103204
4. KDR (Vascular endothelial growth factor receptor 2): listed by CellCall (via LIANA), CellTalkDB, EMBRACE (via LIANA), Guide to Pharmacology (via LIANA), LIANA consensus, LRdb, NicheNet v1, NicheNet v2, OmniPath ligrecextra, Ramilowski 2015, Raredon 2019, iTALK; literature supported; stimulation; growth factor; PDGF; PMID 26198319, 32196115
5. FLT1 (Vascular endothelial growth factor receptor 1): listed by CellCall (via LIANA), CellTalkDB, EMBRACE (via LIANA), LIANA consensus, LRdb, NicheNet v2, OmniPath ligrecextra, Ramilowski 2015, iTALK; putative; stimulation; growth factor; PMID 32196115